Reaction: (9Z,13S)-12,13-epoxyoctadeca-9,11-dienoate (MNXM1363999) + H2O (WATER) = (13S)-hydroperoxy-(9Z,11E,15Z)-octadecatrienoate (MNXM732341)
Not balanced or not checked.
Compounds:
- (9Z,13S)-12,13-epoxyoctadeca-9,11-dienoate (MNXM1363999; chebi:57465), C18H29O3, charge -1, SMILES CCCCC[C@@H]1O/C1=C\C=C/CCCCCCCC(=O)[O-]
- H2O (WATER; mnx:WATER), H2O, charge 0, SMILES [H]O[H]
- (13S)-hydroperoxy-(9Z,11E,15Z)-octadecatrienoate (MNXM732341; chebi:58757), C18H29O4, charge -1, SMILES CC/C=C\C[C@@H](/C=C/C=C\CCCCCCCC(=O)[O-])OO

The same reaction in each source database:
- ModelSEED: 2 H+ + 13(S)-HPOT = H2O + 13(S)-EOD

Names: R__9Z_11E_14Z___13S__Hydroperoxyoctadeca__9_11_14__trienoate_12_13_hydro_lyase; (9Z,11E,14Z)-(13S)-Hydroperoxyoctadeca-(9,11,14)-trienoate; 12,13-hydro-lyase; R_9Z_11E_14Z___13S__Hydroperoxyoctadeca__9_11_14__trienoate_12_13_hydro_lyase; R_R04521_c; hydroperoxide dehydratase
EC numbers: 4.2.1.92 (hydroperoxide dehydratase)
Source identifiers: ModelSEED rxn03115
MetaNetX MNXR134449
